MutSgamma meiotic recombination complex
Type: complex
Organism: Homo sapiens
Identifier: SIGNOR-C653
Members: MSH5, MSH4

Targets:
1. MutSgamma meiotic recombination complex (complex) up-regulates Meiotic_recombination (phenotype). PMID 38348856